# sedoheptulose-7-phosphate:D-glyceraldehyde-3-phosphate glycolaldehyde transferase
KEGG reaction R01641

## Equation
Sedoheptulose 7-phosphate + D-Glyceraldehyde 3-phosphate <=> D-Ribose 5-phosphate + D-Xylulose 5-phosphate

## Compounds
- D-Ribose 5-phosphate (C00117, C5H11O8P)
- D-Glyceraldehyde 3-phosphate (C00118, C3H7O6P)
- D-Xylulose 5-phosphate (C00231, C5H11O8P)
- Sedoheptulose 7-phosphate (C05382, C7H15O10P)

## Substrate-product pairs
- D-Glyceraldehyde 3-phosphate / D-Xylulose 5-phosphate (RC00032)
- D-Ribose 5-phosphate / Sedoheptulose 7-phosphate (RC00571)

## Pathways
- Pentose phosphate pathway (map00030)
- Carbon fixation by Calvin cycle (map00710)
- Metabolic pathways (map01100)
- Biosynthesis of secondary metabolites (map01110)
- Microbial metabolism in diverse environments (map01120)
- Carbon metabolism (map01200)
- Biosynthesis of amino acids (map01230)

## Modules
- Pentose phosphate pathway (Pentose phosphate cycle) (M00004)
- Pentose phosphate pathway, non-oxidative phase, fructose-6P => ribose-5P (M00007)
- Reductive pentose phosphate cycle (Calvin cycle) (M00165)

## Enzymes
- transketolase (EC 2.2.1.1)

## Orthologs
- transketolase (tktA, tktB, K00615): human TKT, TKTL1, TKTL2; budding yeast TKL2, TKL1; Arabidopsis AT2G45290, AT3G60750; E. coli tktB, tktA

## Comment
- TPP-dependent enzyme (see R06863+R06861)

## Cross-references
- RHEA: 10511
